Psmd1: innate immunity interactions
Curated in InnateDB. Organism: Mus musculus.

Eed physically associates with Psmd1 (physical association). coimmunoprecipitation, stem cell, embryo, PMID 24457600